ECI1 (SGD:S000004274)
GO-CAM causal activity model. Organism: Saccharomyces cerevisiae S288C.

Annotated activities:
- ECI1 has delta(3)-delta(2)-enoyl-CoA isomerase activity [mutant phenotype: PMID 9813046]
- ECI1 acts in fatty acid beta-oxidation [direct assay: PMID 9813046]
Other statements:
- ECI1 (located in peroxisome) [direct assay: PMID 9837886]
- delta(3)-delta(2)-enoyl-CoA isomerase activity